MNXR170004: reaction in the MetaNetX namespace

Reaction: H(+) + 1-O-(1Z-octadecenyl)-sn-glycero-3-phosphate + N-(5Z,8Z,11Z,14Z-eicosatetraenoyl)-ethanolamine = 1-O-(1Z-octadecenyl)-sn-glycero-3-phospho-(N-5Z,8Z,11Z,14Z-eicosatetraenoyl)-ethanolamine + H2O
Mass and charge balanced.
Compounds:
- H(+) (MNXM1; mnx:PROTON), H, charge 1, SMILES [H+]
- 1-O-(1Z-octadecenyl)-sn-glycero-3-phosphate (MNXM67393; chebi:137017), C21H41O6P, charge -2, SMILES CCCCCCCCCCCCCCCC/C=C\OC[C@@H](O)COP(=O)([O-])[O-]
- N-(5Z,8Z,11Z,14Z-eicosatetraenoyl)-ethanolamine (MNXM737355; chebi:2700), C22H37NO2, charge 0, SMILES CCCCC/C=C\C/C=C\C/C=C\C/C=C\CCCC(=O)NCCO
- 1-O-(1Z-octadecenyl)-sn-glycero-3-phospho-(N-5Z,8Z,11Z,14Z-eicosatetraenoyl)-ethanolamine (MNXM745135; chebi:137016), C43H77NO7P, charge -1, SMILES CCCCC/C=C\C/C=C\C/C=C\C/C=C\CCCC(=O)NCCOP(=O)([O-])OC[C@H](O)CO/C=C\CCCCCCCCCCCCCCCC
- H2O (WATER; mnx:WATER), H2O, charge 0, SMILES [H]O[H]

The same reaction in each source database:
- Rhea 53192: 1-O-(1Z-octadecenyl)-sn-glycero-3-phospho-(N-5Z,8Z,11Z,14Z-eicosatetraenoyl)-ethanolamine + H2O = 1-O-(1Z-octadecenyl)-sn-glycero-3-phosphate + N-(5Z,8Z,11Z,14Z-eicosatetraenoyl)-ethanolamine + H(+)
